Ankrah2021 - Genome scale metabolic model of Drosophila gut microbe Acetobacter pomorum (BioModels MODEL2002040003): Exchange
Organism: Acetobacter pomorum
126 reactions.

Boundary reactions, extracellular, leaves the system: L-alanyl-L-glutamate; L-alanyl-L-threonine; Glycyl-L-asparagine; Glycyl-L-aspartate; Gly-Cys; Glycyl-L-glutamate; Glycylleucine; Glycylphenylalanine; Glycylproline; Glycyl-L-tyrosine; D-Alanine; L-Alanine; L-Arginine; L-Asparagine; L-Aspartate; L-Cysteine; L-Glutamine; L-Glutamate; Glycine; L-Histidine; L-Isoleucine; L-Leucine; L-Lysine; D-Methionine; L-Methionine; L-Phenylalanine; L-Proline; D-Serine; L-Serine; L-Threonine; L-Tryptophan; L-Tyrosine; L-Valine; Nitrite; Nitrate; Urea; Taurine; Glycine betaine; Ornithine; butanesulfonate; ethanesulfonate; Hexanesulfonate; Isethionic acid; L-Cysteate; L-methionyl-L-alanine; methanesulfonate; Putrescine; Spermidine; sulfoacetate; Thiosulfate; meso-2,6-Diaminoheptanedioate; Acetaldehyde; Acetoacetyl-CoA; Acetate; Acetol; R Acetoin; S Acetoin; 2-Oxoglutarate; L-Arabinose; (S,S)-2,3-Butanediol; Citrate; Ethanolamine; Ethanol; Formaldehyde; Formate; Fumarate; D-Galactose; D-Gluconate; Glycerol; Glycolate; D-Lactate; L-Lactate; D-Malate; L-Malate; D-Mannose; Methylglyoxal; Orotate; Succinate; Succinyl-CoA; Sucrose; Trehalose; D-Xylose; arsenite; Cobinamide; Cob(I)alamin; Cadmium; CO2; Cu+; Hydrogen sulfide; Hg2+; Lead; 5-Methylthio-D-ribose; Allantoin; dUMP; Hypoxanthine; L-Methionine Sulfoxide; Uracil; Xanthine; Adenosylcobalamin; Biotin; Nicotinamide D-ribonucleotide; Pyridoxine 5-phosphate; (R)-Pantothenate; Riboflavin; 5,6,7,8-Tetrahydrofolate; Thiamin.

Boundary reactions, extracellular, both ways: Ammonium; Sulfate; D-Glucose; Calcium; Chloride; Co2+; Cu2+; Fe2+; Fe3+; H+; H2O; potassium; magnesium; Mn2+; Molybdate; Sodium; nickel; O2; Phosphate; Zinc.